MDM2
Mesocricetus auratus (Golden hamster), UbiBrowser, known E3 ligase substrates

E3 family: RING

Substrates (1):
- MDM2: PMID 22199232
